dehydrodieugenol
Homo sapiens, Comparative Toxicogenomics Database, MeSH C479487

Effects on cell and tissue processes:
- [[copper(II) perchlorate results in increased abundance of Copper] which results in increased susceptibility to dehydrodieugenol] which affects cellular copper ion homeostasis, in MCF-7 Cells (PMID 38719171)
- [[[copper(II) perchlorate results in increased abundance of Copper] which results in increased susceptibility to dehydrodieugenol] which affects cellular copper ion homeostasis] which results in increased abundance of Copper, in MCF-7 Cells (PMID 38719171)
- [[copper(II) perchlorate results in increased abundance of Copper] which results in increased susceptibility to dehydrodieugenol] which results in decreased cellular metabolic process, in MCF-7 Cells (PMID 38719171)
- [[copper(II) perchlorate results in increased abundance of Copper] which results in increased susceptibility to dehydrodieugenol] which results in decreased cellular metabolic process, in MDA-MB-231 Cells (PMID 38719171)
- [[copper(II) perchlorate results in increased abundance of Copper] which results in increased susceptibility to dehydrodieugenol] which results in decreased cellular metabolic process, in MCF-7 Cells, Spheroids, Cellular (PMID 38719171)
- [[copper(II) perchlorate results in increased abundance of Copper] which results in increased susceptibility to dehydrodieugenol] which results in decreased cellular metabolic process, in Endometrium, Cell Line, Tumor (PMID 38719171)
- [[[copper(II) perchlorate results in increased abundance of Copper] which results in increased susceptibility to dehydrodieugenol] which results in decreased cellular metabolic process] which results in increased necrotic cell death, in MCF-7 Cells, Spheroids, Cellular (PMID 38719171)
- [[copper(II) perchlorate results in increased abundance of Copper] which results in increased susceptibility to dehydrodieugenol] which results in increased necrotic cell death, in MCF-7 Cells, Spheroids, Cellular (PMID 38719171)
